Left side:
- decan-1-ol: CHEBI:28903; formula C10H22O, charge 0; SMILES CCCCCCCCCCO
- O2 [dioxygen]: CHEBI:15379; formula O2, charge 0; SMILES O=O
Right side:
- decanal: CHEBI:31457; formula C10H20O, charge 0; SMILES CCCCCCCCCC=O
- H2O2 [hydrogen peroxide]: CHEBI:16240; formula H2O2, charge 0; SMILES OO
Reaction SMILES (left to right): CCCCCCCCCCO.O=O>>[H]C(=O)CCCCCCCCC.[H]OO[H]
Status: approved, chemically balanced.

Enzymes curated in Swiss-Prot (1 proteins, 1 organisms):
- Uncultured marine euryarchaeote: Long-chain alcohol oxidase (A0A075HNX4; experimental; PMID:34709726)

Literature: PMID:34709726

These participants make up RHEA:69496: decan-1-ol + O2 = decanal + H2O2
Gene Ontology function: GO:0047639 alcohol oxidase activity
Specific form of: a primary alcohol + O2 = an aldehyde + H2O2 (RHEA:19829)
